Reaction: N-Formyl-Nle-Asp-NH2 + H2O = Nle-Asp-NH2 + formate
Not balanced or not checked.
Compounds:
- N-Formyl-Nle-Asp-NH2 (MNXM168552; sabiorkM:28762)
- H2O (WATER; mnx:WATER), H2O, charge 0, SMILES [H]O[H]
- Nle-Asp-NH2 (MNXM168701; sabiorkM:28761)
- formate (MNXM39; chebi:15740), CHO2, charge -1, SMILES [H]C(=O)[O-]

The same reaction in each source database:
- SABIO-RK: H2O + N-Formyl-Nle-Asp-NH2 = Formate + Nle-Asp-NH2

Names: peptide deformylase
EC numbers: 3.5.1.88 (peptide deformylase)
Source identifiers: SABIO-RK 13369
MetaNetX MNXR131985
